# GH1
Type: protein
Organism: Homo sapiens
Identifier: P01241
Protein name: Somatotropin

Targets:
- GH1 up-regulates the activity of GHR by binding. PMID 7862673
- GH1 up-regulates GHR by binding. PMID 7862673
- GH1 up-regulates PRLR by binding. PMID 7984244
- GH1 increases the expression of BCL2 by transcriptional regulation. PMID 15665309
- GH1 increases the expression of CCND1 by transcriptional regulation. PMID 15665309
- GH1 increases the expression of MYC by transcriptional regulation (indirect). PMID 15665309